MIDEAS
Organism: Homo sapiens
Identifier: Q6PJG2
Protein name: Mitotic deacetylase-associated SANT domain protein

Regulation collected from pathway and interaction resources:
- ESR1 (Estrogen receptor) regulates transcription of MIDEAS [ENCODE-proximal, HTRIdb, PAZAR, ReMap, DoRothEA confidence B; PMID 18414489]
- FOXP3 (Forkhead box protein P3) regulates transcription of MIDEAS [HTRIdb; PMID 20554955]
- Binding partners, no direction known: MAPK14 [HINT, IntAct, Lit-BM-17, SPIKE; PMID 33961781, 20936779, 26186194]

Intercellular roles and location: intracellular